Ortholog: motile sperm domain-containing protein 2
KEGG ortholog K29033
Symbol: MOSPD2

## Genes in model organisms
  Homo sapiens (human): MOSPD2
  Drosophila melanogaster (fruit fly): CG32407
  Rattus norvegicus (rat): Mospd2
